Phosphatidylethanolamine biosynthesis in Xanthomonas campestris pv. campestris (strain 8004)

Class: Phospholipid metabolism

Sub-pathway: phosphatidylethanolamine from CDP-diacylglycerol
Step 2 of 2: Phosphatidylserine decarboxylase proenzyme, gene psd (XC_1563), UniProt Q4UWE4, EC 4.1.1.65
  a 1,2-diacyl-sn-glycero-3-phospho-L-serine + H(+) = a 1,2-diacyl-sn-glycero-3-phosphoethanolamine + CO2 [RHEA:20828]
  Cofactors: pyruvate
  Location: Cell membrane; Peripheral membrane protein
  Function: Catalyzes the formation of phosphatidylethanolamine (PtdEtn) from phosphatidylserine (PtdSer).
  Evidence for the pathway: by sequence model
